Igsf11 (MGI:MGI:2388477)
GO-CAM causal activity model. Organism: Mus musculus.

Other statements:
- Igsf11 (located in plasma membrane) [sequence orthology: PMID 12207903]